CEPT1, choline/ethanolamine phosphotransferase 1 (Macaca mulatta)
============================================================

Lipid-related gene in the LIPID MAPS Proteome Database (LMP013910). Gene ID 702700.

Alternate names: choline/ethanolamine phosphotransferase 1;
Map Location: chromosome:1